MNXR160234: Phosphatidate phosphatase (22:6(4Z,7Z,10Z,13Z,16Z,19Z)/14:0)

Reaction: 1,2-Diacyl-sn-glycerol(22:6(4Z,7Z,10Z,13Z,16Z,19Z)/14:0) (MNXM1091576) + phosphate (MNXM9) = 1-4,7,10,13,16,19-docosahexaenoyl-2-tetradecanoyl-sn-glycerol-3-phosphate (MNXM1093583) + H2O (WATER)
Not balanced or not checked.
Compounds:
- 1,2-Diacyl-sn-glycerol(22:6(4Z,7Z,10Z,13Z,16Z,19Z)/14:0) (MNXM1091576; biggM:12dgr226n3140)
- phosphate (MNXM9; chebi:43474), HO4P, charge -2, SMILES [H]OP(=O)([O-])[O-]
- 1-4,7,10,13,16,19-docosahexaenoyl-2-tetradecanoyl-sn-glycerol-3-phosphate (MNXM1093583; biggM:pa226n3140)
- H2O (WATER; mnx:WATER), H2O, charge 0, SMILES [H]O[H]

The same reaction in each source database:
- BiGG PAPA_DHA_MYRS_c (Phosphatidate phosphatase (22:6(4Z,7Z,10Z,13Z,16Z,19Z)/14:0)): Phosphate + 1,2-Diacyl-sn-glycerol(22:6(4Z,7Z,10Z,13Z,16Z,19Z)/14:0) = H2O H2O + 1-4,7,10,13,16,19-docosahexaenoyl-2-tetradecanoyl-sn-glycerol-3-phosphate
